Organism: Escherichia coli K-12 MG1655
Source: RegulonDB 14.5
Location: 3481289-3484436, forward strand
Promoter sequences: the transcription start is the capital letter

Genes in order:
1. yheS (b3352): ATP-binding protein YheS
2. yheT (b3353): putative hydrolase YheT
3. yheU (b3354): PF06794 family protein YheU

Transcription units:
- yheS, yheT, yheU. Weak evidence.

Operon: yheSTU
